# TNXB
Organism: Homo sapiens

Complexes listed under this subunit:
Tenascin-X complex: TNXB [ComplexPortal; PMID 17033827, 25793578, 25793574, 4276457, 15096637, 14755292, 8161529]